# The Usnic Acid Cation Exchanger (UACE) Family (TC 2.B.72)

Transporter Classification Database family. Class 2: Electrochemical Potential-driven Transporters; subclass 2.B: Nonribosomally synthesized porters.

The Usnic Acid Cation Exchanger (UACE) Family Usnic acid (UA) is a naturally occurring dibenzofuran derivative found in several lichin species with the formula C18H16O7. It is a lichenic acid that accumulates in lichenized fungi. It is a monobasic acid with dibenzofuran structure and antibiotic properties. It is a protonophoric uncoupler of oxidative phosphorylation, widely known as a weight-loss dietary supplement. In contrast to conventional proton-shuttling mitochondrial uncouplers, UA was found to carry protons across lipid membranes via the induction of an electrogenic proton exchange for calcium or magnesium cations, but various divalent metal cations can stimulate proton transport through both planar and vesicular bilayer lipid membranes. The transmembrane electrical current and fluorescence-detected pH gradient dissipation in pyranine-loaded liposomes were measured (Rokitskaya et al. 2022). The selectivity series of divalent cations was Zn2+ > Mn2+ > Mg2+ > Ca2+ >> Cu2+. Cu2+ appeared to suppress the UA-mediated proton transport in both lipid membrane systems. The data on the divalent metal cation/proton exchange were supported by circular dichroism spectroscopy of UA in the presence of the corresponding cations (Rokitskaya et al. 2022).